Organism: Homo sapiens
Source: CollecTRI2
Regulator class: DNA-binding transcription factor
Content: signed links from curated resources and from text mining of abstracts (ExTRI2); counts in brackets are statements of an increase or a decrease

Activated targets (7):
- AR (androgen receptor): ExTRI2 (2 up, 0 down); PMID 24737870
- CDKN3 (cyclin dependent kinase inhibitor 3): ExTRI2; PMID 18160400
- E2F1 (E2F transcription factor 1): ExTRI2, SIGNOR, GEREDB (4 up, 0 down); PMID 19891787
- GATA1 (GATA binding protein 1): ExTRI2; PMID 36929421
- INS (insulin): NTNU Curated; PMID 17300753
- TAGLN (transgelin): ExTRI2; PMID 22982728
- TCF3 (transcription factor 3): ExTRI2; PMID 10851137

Repressed targets (11):
- ASCL1 (achaete-scute family bHLH transcription factor 1): ExTRI2, TRRUST (1 up, 1 down); PMID 16103883, 19891787
- C5 (complement C5): ExTRI2; PMID 17868320
- CDKN1A (cyclin dependent kinase inhibitor 1A): ExTRI2 (1 up, 1 down); PMID 18160400, 11959828
- GFAP (glial fibrillary acidic protein): ExTRI2; PMID 17065448
- HES1 (hes family bHLH transcription factor 1): ExTRI2 (0 up, 11 down); PMID 17300753, 12972610, 17868320, 33669024, 10851137, 19891787, 16959876, 29181975
- HES5 (hes family bHLH transcription factor 5): GEREDB; PMID 15893982
- HNF4A (hepatocyte nuclear factor 4 alpha): ExTRI2, NTNU Curated (0 up, 2 down); PMID 24038081
- HTR1A (5-hydroxytryptamine receptor 1A): ExTRI2, TRRUST, GEREDB, NTNU Curated (1 up, 1 down); PMID 18499474
- LDLR (low density lipoprotein receptor): ExTRI2, NTNU Curated; PMID 22913986
- MSC (musculin): ExTRI2, GEREDB (0 up, 4 down); PMID 11551980
- PPARG (peroxisome proliferator activated receptor gamma): ExTRI2, NTNU Curated (0 up, 9 down); PMID 19933841, 24038081, 29404444

Targets with no sign in the literature, given a positive sign by the database's default rules (3):
- TP53 (tumor protein p53): ExTRI2; PMID 21785461
- MYC (MYC proto-oncogene, bHLH transcription factor): ExTRI2; PMID 21785461
- PPARA (peroxisome proliferator activated receptor alpha): ExTRI2; PMID 19933841

Regulator: HES6 (hes family bHLH transcription factor 6)
